TOMM70A: innate immunity interactions
Curated in InnateDB. Organism: Homo sapiens.

- Complex of 15 interactors (physical association). anti tag coimmunoprecipitation, epithelial cell, embryonic kidney cell line, PMID 21903422
- HSP90AA1 interacts with TOMM70A (physical association). anti tag coimmunoprecipitation, epithelial cell, embryonic kidney cell line, PMID 20628368; affinity chromatography technology, PMID 20628368
- HSP90AA1 physically interacts with TOMM70A (physical interaction). pull down, PMID 20628368
- TOMM70A interacts with MAVS (physical association). anti tag coimmunoprecipitation, epithelial cell, embryonic kidney cell line, PMID 20628368; anti bait coimmunoprecipitation, epithelial cell, embryonic kidney cell line, PMID 20628368; affinity chromatography technology, PMID 20628368